29-norlanosterol (cpd23611) in ModelSEED biochemistry

formula C29H48O, charge 0, mass 412.0; SMILES CC(C)=CCC[C@@H](C)[C@H]1CC[C@@]2(C)C3=C(CC[C@]12C)[C@@]1(C)CC[C@H](O)[C@@H](C)[C@@H]1CC3; InChIKey KLZWTHGLLDRKHD-PMIIOQGLSA-N

Synonyms: 4-demethyllanosterol; 4alpha,14alpha-dimethyl-5alpha-cholesta-8,24-dien-3beta-ol; 4alpha,14alpha-dimethylzymosterol; 5alpha-cholesta-8,24-dien-3beta-ol

MetaCyc CPD-12852

Formed in:
- 31-norcycloartenol <=> 29-norlanosterol (rxn22207, EC 5.5.1.-)
Consumed in:
- 3 NADPH + 3 O2 + 2 H+ + 29-norlanosterol => 4 H2O + 3 NADP + Formate + 4alpha-methyl-5alpha-cholesta-8,14,24-trien-3beta-ol (rxn22210, EC 1.14.13.70)
- 3 O2 + 3 Reduced flavin + 29-norlanosterol <=> 4 H2O + Formate + 4 H+ + 3 Flavin + 4alpha-methyl-5alpha-cholesta-8,14,24-trien-3beta-ol (rxn44854)
- O2 + Reduced flavin + 29-norlanosterol <=> H2O + H+ + Flavin + 4alpha-methyl-14alpha-hydroxymethyl-5alpha-cholesta-8,24-dien-3beta-ol (rxn59523)